Nemaline myopathy
Organism: Homo sapiens
Source: UniProt keyword, keyword

Members (11):
ACTA1, CFL2, KBTBD13, KLHL40, KLHL41, LMOD3, MYPN, NEB, TNNT1, TPM2, TPM3